Curated chemical-gene interactions, Comparative Toxicogenomics Database
Organism: Equus caballus

Interactions in context:
- CYCS protein modified form results in increased chemical synthesis of the compound (PMID 2498331)
- [CYCS protein modified form results in increased oxidation of Arachidonic Acid] which results in increased chemical synthesis of the compound (PMID 2498331)
- Butylated Hydroxytoluene inhibits the reaction [[MB protein modified form results in increased oxidation of Arachidonic Acid] which results in increased chemical synthesis of the compound] (PMID 2498331)
- Masoprocol inhibits the reaction [[MB protein modified form results in increased oxidation of Arachidonic Acid] which results in increased chemical synthesis of the compound] (PMID 2498331)
- MB protein modified form results in increased chemical synthesis of the compound (PMID 2498331)
- [MB protein modified form results in increased oxidation of Arachidonic Acid] which results in increased chemical synthesis of the compound (PMID 2498331)
- Protons promotes the reaction [[MB protein modified form results in increased oxidation of Arachidonic Acid] which results in increased chemical synthesis of the compound] (PMID 2498331)
- Sulfhydryl Compounds inhibits the reaction [[MB protein modified form results in increased oxidation of Arachidonic Acid] which results in increased chemical synthesis of the compound] (PMID 2498331)

Compound: Malondialdehyde (MeSH D008315)
